# N-Citryl-spermidine
KEGG compound C20885

Properties:
  Formula: C13H25N3O6
  Exact mass: 319.1743
  Mol weight: 319.35

Reactions:
  Spermidine + Citrate + ATP <=> N-Citryl-spermidine + AMP + Diphosphate (R12596, EC 6.3.2.-)
  N-Citryl-spermidine + 3,4-Dihydroxybenzoyl-[aryl-carrier protein] <=> N1-(3,4-Dihydroxybenzoyl)-N8-citryl spermidine + Aryl-carrier protein (R12597)
  N-Citryl-spermidine + Spermidine + ATP <=> N8,N'8-Citryl-bis(spermidine) + AMP + Diphosphate (R12598, EC 6.3.2.-)

Pathways:
  Biosynthesis of various siderophores (map00975)
  Metabolic pathways (map01100)
  Biosynthesis of secondary metabolites (map01110)

Modules:
  Petrobactin biosynthesis, spermidine => petrobactin (M01060)

Cross-references:
  PubChem: 405226293
